Organism: Homo sapiens
Source: PhosphoSitePlus regulatory sites

Modified sites with a known effect (1):
- Y451 phosphorylation: LDGLKKFyITKFKGF | function: protein degradation; ubiquitination | process: carcinogenesis, induced; cell growth, induced | protein binding: MDM2 (induced) | PMID 38200609

Protein: AGPS (alkylglycerone phosphate synthase)
Protein type: EC 2.5.1.26; Lipid Metabolism - ether lipid; Mitochondrial; Oxidoreductase; Transferase
UniProt: O00116
